Rps19: innate immunity interactions
Curated in InnateDB. Organism: Mus musculus.

Rps19 interacts with Mif (physical association). coimmunoprecipitation, fibroblast, embryonic fibroblast cell line, PMID 19155217
SLC2A11 interacts with Rps19 (physical association). pull down, PMID 19155217